Shc1 (MGI:MGI:98296)
Organism: Mus musculus
Type: Gene Ontology causal activity model

Annotated activities:
- Shc1 acts causally upstream of or within actin cytoskeleton organization [mutant phenotype: PMID 10809671]
- Shc1 acts causally upstream of or within angiogenesis [mutant phenotype: PMID 10809671]
- Shc1 acts causally upstream of or within epidermal growth factor receptor signaling pathway [direct assay: PMID 23846654]
- Shc1 acts causally upstream of or within regulation of cell population proliferation [mutant phenotype: PMID 23846654]
- Shc1 acts causally upstream of or within cell-cell adhesion [mutant phenotype: PMID 10809671]
- Shc1 acts causally upstream of or within positive regulation of MAPK cascade [mutant phenotype: PMID 10809671]
- Shc1 acts causally upstream of or within heart development [mutant phenotype: PMID 10809671]
- Shc1 has protein binding; input Inppl1 [physical interaction: PMID 14502564]
- Shc1 has protein binding; input Shcbp1 [physical interaction: PMID 25153088]